Regulation of Mcl-1 by SRSF1 and SRSF5 in Cancer Cells
Regulation of Mcl-1 by SRSF1 and SRSF5 in Cancer Cells. Hannah L. Gautrey, et al. PLoS One. 2012;7(12):e51497. PMC3524227, F1

(A) The intrinsic (mitochondrial) cell death pathway is controlled by the Bcl-2 protein family, including BH3-only proteins, anti-apoptotic Bcl-2 proteins, Bax, Bak and Bid. (B) The Mcl-1 gene consists of three exons; the anti-apoptotic Mcl-1L and the pro-apoptotic Mcl-1S protein isoforms result from inclusion and skipping of exon 2 (open box), respectively.

Possible Homo sapiens genes, matched automatically to the figure's text: MCL1, BID, BAX
Possible Mus musculus genes, matched automatically to the figure's text: Mcl1, Bid, Bax, bh, tm
